Organisms with evidence: not recorded in this copy
Source: MetaCyc
The source copy stores no step order; order and directions below are inferred from shared metabolites.

Reactions in order:
1. all-trans-heptaprenyl diphosphate + 4-hydroxybenzoate => 3-heptaprenyl-4-hydroxybenzoate + diphosphate (EC 2.5.1.39)
   no enzyme is linked to this step in the database
2. H+ + 3-heptaprenyl-4-hydroxybenzoate => 2-heptaprenylphenol + CO2 (EC 4.1.1.98)
   no enzyme is linked to this step in the database
3. 2-heptaprenylphenol + oxygen + NADPH + H+ => 3-(all-trans-heptaprenyl)benzene-1,2-diol + H2O + NADP+ (EC 1.14.13.240)
   no enzyme is linked to this step in the database
4. S-adenosyl-L-methionine + 3-(all-trans-heptaprenyl)benzene-1,2-diol => H+ + 2-methoxy-6-(all-trans-heptaprenyl)phenol + S-adenosyl-L-homocysteine (EC 2.1.1.222)
   no enzyme is linked to this step in the database
5. 2-methoxy-6-(all-trans-heptaprenyl)phenol + oxygen + NADPH + H+ => 2-methoxy-6-all trans-heptaprenyl-1,4-benzoquinol + H2O + NADP+ (EC 1.14.13.M56)
   no enzyme is linked to this step in the database
6. S-adenosyl-L-methionine + 2-methoxy-6-all trans-heptaprenyl-1,4-benzoquinol => H+ + 6-methoxy-3-methyl-2-all-trans-heptaprenyl-1,4-benzoquinol + S-adenosyl-L-homocysteine (EC 2.1.1.201)
   enzyme: 2-heptaprenyl-6-methoxy-1,4-benzoquinone methyltransferase, gene not recorded
7. 6-methoxy-3-methyl-2-all-trans-heptaprenyl-1,4-benzoquinol + oxygen + a reduced unknown electron carrier => 3-demethylubiquinol-7 + H2O + an oxidized unknown electron carrier (EC 1.14.99.60)
   no enzyme is linked to this step in the database
8. S-adenosyl-L-methionine + 3-demethylubiquinol-7 => H+ + ubiquinol-7 + S-adenosyl-L-homocysteine (EC 2.1.1.64)
   enzyme: 3-demethylubiquinone-7 3-O-methyltransferase, gene not recorded

This is the pathway ubiquinol-7 biosynthesis (early decarboxylation)

Identifier: PWY-5855
Synonyms: ubiquinone-7 biosynthesis (prokaryotic); ubiquinol-7 biosynthesis (prokaryotic)
Pathway class: Ubiquinol Biosynthesis
Expected taxonomic range: Bacteria
Key reactions: RXN-9228; RXN-9225
